Possible Homo sapiens genes, matched automatically to the figure's text: ACE2, TSC1, MTOR, SOCS1

Caption: Illustration of the exosome-mediated cross-talk among cardiomyocytes and other cardiac cell types in the heart, such as fibroblasts, macrophages, and adipocytes, during hypertrophic signaling.Under angiotensin II and pressure overload stresses, exosomes derived from fibroblasts (A) and macrophages (B) containing miR-21* and miR-155, respectively, can downregulate SPRBS2, PDLIM5, and Socs1 and activate several components of angiotensin signaling pathway in cardiomyocytes, eventually resulting in the development of hypertrophy. C: adipocytes could remotely enhance cardiac hypotrophy by mTOR activation-meditated exosomal miR-200a expression in response to rosiglitazone treatment.
Paper: Cellular signaling cross-talk between different cardiac cell populations: an insight into the role of exosomes in the heart diseases and therapy. Binh Yen Nguyen, et al. Am J Physiol Heart Circ Physiol. 2021 Apr 1;320(4):H1213-H1234. PMC8260388, F3
Pathway figure: Cellular signaling cross-talk between different cardiac cell populations: an insight into the role of exosomes in the heart diseases and therapy
